Organism: Arabidopsis thaliana
Source: AraCyc PMN 17

Steps:
1. L-methionine + a 2-oxo carboxylate <=> 4-(methylsulfanyl)-2-oxobutanoate + a proteinogenic amino acid (EC 2.6.1.88)
   enzyme: methionine-oxo-acid transaminase, encoded by AT3G19710; evidence: PMID 17056707. Note: In vitro assay of the recombinant protein indicated the highest enzyme activities are towards methione and 2-oxo-4-methylthiobutyrate. The enzyem also has considerable activities towards homomethione and 2-oxo-5-methylthiopentanoate. Enzyme assay and mutant phenotype results strongly implicate the enzyme is involved in the transamination reactions of methionine chain elongation, which ultimately leads to glucosinolate biosynthesis. The knock-out mutant plants contained about 50% of methionine-derived glucosinolates. It indicates there must be a second transaminase in the chain elongation pathway in Arabidopsis.
2. 4-(methylsulfanyl)-2-oxobutanoate + acetyl-CoA + H2O => H+ + 2-[(2'-methylsulfanyl)ethyl]malate + coenzyme A (EC 2.3.3.17)
   enzyme: methylthioalkylmalate synthase, encoded by MAM3 (AT5G23020); located in chloroplast; evidence: PMID 17369439, 0012432038. Note: 2-isopropylmalate synthase is the first committed enzyme in leucine biosynthesis. It is the branch point of leucine biosynthesis and the other two branched chain amino acid biosynthesis. The enzyme is feedback inhibited by the end product leucine. The Arabidopsis genome contains four highly homologous genes coding for 2-isopropylmalate synthase. Two of them, IMS2 (AT5G23020) and IMS3 (AT5G23010) have been shown to functionally complement an E. coli mutant strain of 2-isopropylmalate synthase. IMS1 (AT1G74040), IMS2 and IMS3 have overlapping yet distinct expression patterns. IMS1 is expressed at low levels in roots, leaves, stems and flowers. IMS2 is expressed at high levels in roots, leaves and stems, but low levels in flowers. IMS3 is also expressed at high levels in roots, leaves and stems but is absent in flowers. The enzymes have not been purified or biochemically characterized.
   enzyme: methylthioalkylmalate synthase, encoded by MAM3 (AT5G23020); activated by Mn2+; inhibited by EDTA; located in chloroplast; evidence: PMID 17369439, 0012432038. Note: 2-isopropylmalate synthase is the first committed enzyme in leucine biosynthesis. It is the branch point of leucine biosynthesis and the other two branched chain amino acid biosynthesis. The enzyme is feedback inhibited by the end product leucine. The Arabidopsis genome contains four highly homologous genes coding for 2-isopropylmalate synthase. Two of them, IMS2 (AT5G23020) and IMS3 (AT5G23010) have been shown to functionally complement an E. coli mutant strain of 2-isopropylmalate synthase. IMS1 (AT1G74040), IMS2 and IMS3 have overlapping yet distinct expression patterns. IMS1 is expressed at low levels in roots, leaves, stems and flowers. IMS2 is expressed at high levels in roots, leaves and stems, but low levels in flowers. IMS3 is also expressed at high levels in roots, leaves and stems but is absent in flowers. The enzymes have not been purified or biochemically characterized.
   enzyme: methylthioalkylmalate synthase, encoded by MAM2
   enzyme: methylthioalkylmalate synthase, encoded by MAM1 (AT5G23010.1); activated by L-dithiothreitol, ADP, ATP; inhibited by iodoacetamide
3. 2-[(2'-methylsulfanyl)ethyl]malate <=> 2-[(2'-methylsulfanyl)ethyl]maleate + H2O
   no enzyme is linked to this step in the database
4. 2-[(2'-methylsulfanyl)ethyl]maleate + H2O <=> 3-[(2'-methylsulfanyl)ethyl]malate
   no enzyme is linked to this step in the database
5. 3-[(2'-methylsulfanyl)ethyl]malate + NAD+ => 2-[2-(methylsulfanyl)ethyl]-3-oxobutanedioate + NADH + H+ (EC 1.1.1)
   no enzyme is linked to this step in the database
6. 2-[2-(methylsulfanyl)ethyl]-3-oxobutanedioate + H+ => 5-(methylsulfanyl)-2-oxopentanoate + CO2 (spontaneous)
7. 5-(methylsulfanyl)-2-oxopentanoate + a proteinogenic amino acid <=> L-homomethionine + a 2-oxo carboxylate (EC 2.6.1)
   enzyme: 2-oxo-5-methylthiopentanoate aminotransferase, encoded by Atbcat-3 (AT3G49680); located in chloroplast; evidence: PMID 18162591, 12068099. Note: Atbcat-2 (AT1G10070), Atbcat-3 (AT3G49680) and Atbcat-5 (AT5G65780) each encodes a chloroplast branched-chain amino acid aminotransferase. They can complement the yeast leu/iso-leu/val auxotrophy mutant. The location of the enzymes in chloroplast suggested their roles in branched-chain amino acid biosynthesis.

Genes (7): BCAT4, IMS2, MAM2, MAM1, BCAT3, BCAT7, AT1G50110

Pathway name: L-homomethionine biosynthesis

Identifier: PWY-1186
Pathway class: Other Amino Acid Biosynthesis
Linked pathways: L-homomethionine -> aliphatic glucosinolate biosynthesis, side chain elongation cycle -> glucosinolate biosynthesis from homomethionine
References: PMID 11706188, 12049923, 17056707

Summary:
Supporting evidence for this pathway in Arabidopsis thaliana col: Enzyme(s) that catalyzes one or more of the key reactions in this pathway were predicted in Arabidopsis thaliana col. Summary from MetaCyc: Homomethionine is a non-protein amino acid. Homomethionine is synthesized from methionine via chain elongation. Transamination of methionine first forms a 2-oxo acid. The 2-oxo acid is then extended by one methyl group by a condensation reaction, an isomerization reaction, and a oxidative decarboxylation reaction. The newly formed 2-oxo acid can be transaminated to homomethionine or undergo further cycles of condensation, isomerization and oxidative decarboxylation to form di, tri, tetra, penta, and hexahomomethionines. Mono, di, tri, tetra, penta, and hexahomomethionines are precursors for aliphatic glucosinolates biosynthesis in Arabidopsis. The cytosolic recycled methionine (S-adenosyl-L-methionine salvage II), not the plastid-located de novo synthesized methionine, is believed to be the substrate for methionine chain elongation and glucosinolate biosynthesis [PMID 17056707]. This is based on two observations: first, the first enzyme in the chain elongation pathway, EC 2.6.1.88 (AT3G19710), is cytosolic. Second, the gene expressions of AT3G19710 and the two cytosolic methionine synthases, which are involved in the SAM cycle, are strongly co-regulated.
